Cep76 (MGI:MGI:1923401)
Organism: Mus musculus
Type: Gene Ontology causal activity model

Annotated activities:
- Cep76 has no recorded molecular function [GO_REF:0000015]
Other statements:
- Cep76 (part of protein-containing complex) [PMID 24421332]